# Valienone
KEGG compound C17696

## Properties
* Formula: C7H10O5
* Exact mass: 174.0528
* Mol weight: 174.15

## Reactions
* 5-epi-Valiolone <=> Valienone + H2O (R11233, EC 4.2.1.-)
* Valienone + ATP <=> Valienone 7-phosphate + ADP (R11234, EC 2.7.1.214)

## Pathways
* Acarbose and validamycin biosynthesis (map00525)
* Metabolic pathways (map01100)
* Biosynthesis of secondary metabolites (map01110)

## Modules
* Validamycin A biosynthesis, sedoheptulopyranose-7P => validamycin A (M00815)

## Cross-references
* PubChem: 315431296
